MNXR170861: reaction in the MetaNetX namespace

Reaction: N-(acetyl)-sphing-4-enine + 1-octadecanoyl-2-(9Z-octadecenoyl)-sn-glycero-3-phospho-L-serine = 1-(9Z-octadecenoyl)-N-(acetyl)-sphing-4-enine + 1-octadecanoyl-sn-glycero-3-phosphoserine
Mass and charge balanced.

The same reaction in each source database:
- Rhea 57136: 1-octadecanoyl-2-(9Z-octadecenoyl)-sn-glycero-3-phospho-L-serine + N-(acetyl)-sphing-4-enine = 1-octadecanoyl-sn-glycero-3-phosphoserine + 1-(9Z-octadecenoyl)-N-(acetyl)-sphing-4-enine
